EC 3.5.2.6: beta-lactamase (BRENDA) (part 1 of 44)
Reaction: A beta-lactam + H2O = a substituted beta-amino acid
Class: Hydrolases > Acting on carbon-nitrogen bonds, other than peptide bonds > In cyclic amides
Synonyms: More, beta-lactamase, beta-lactamase II, carbapenemase, cefotaximase, ceftazidimase, cefurooximase, imipenemase, metallo-beta-lactamase, neutrapen, penicillinase, penicillinase I, II, beta-lactamase AME I, beta-lactamase A-C, beta-lactamse A-D, beta-lactamase I-III, Beta lactamase OXA-10, BLAIMP, Carbenicillinase, Cefuroximase, Cephalosporinase, Imipenem-cefoxitin hydrolyzing enzyme, Oxacillinase, SHV-2A, CKO, BLA, serine beta-lactamase, TEM-1, Bla1, P99, OXA-1, zinc beta-lactamase, BlaB, SHV-1, SME-1, OXA-10, L1, AmpC, PSE-4, BS3, CphA, AmpC beta-lactamase, poxB, extended-spectrum beta-lactamase, CMY-1, plasmidic class C beta-lactamase, CMY-10, carbapenem-hydrolyzing ambler class D beta-lactamase, OXA-55, Oxa-50, carbapenem-hydrolyzing class A beta-lactamase, SFC-1, extended-spectrum beta-lactamase TEM-60, GIM-1, THIN-B metallo-beta-lactamase, beta-lactamases CTX-M-25, beta-lactamases CTX-M-26, OXA-57, LHK-5, BEL-1, oxycillinase, OXA-69, beta-lactamase ACT-1, beta-lactamase MIR-1, beta-lactamase CMY-1, beta-lactamase CMY-2, VIM-5, metallo-beta-L-lactamase, KPC-3, FUS-1, OXA-85, class D beta-lactamase, BlaC, class A beta-lactamase, AmpC beta-lactamases M19, M19, AmpC beta-lactamases M29, M29, beta-lactamase, class C, AmpC beta-lactamases M37, M37, metallo-beta-lactamase BceII, metallo-beta-lactamase ImiS, L1 metallo-beta-lactamase, P99 beta-lactamase, GC1 beta-lactamase, metallo-beta-lactamase BcII, class A beta-lactamase CKO-1, class A beta-lactamase CKO-2, class A beta-lactamase CKO-3, class A beta-lactamase CKO-4, beta-lactamase Bla-A, beta-lactamase Bla-B, beta-lactamase YRC-1, TEM-1 beta-lactamase, class B metallo-beta-lactamase L-1, class B beta-lactamase SLB-1, class B beta-lactamase SFB-1, IMP-1, metallo-beta-lactamase IMP-1, beta-lactamase P99, beta-lactamase OXA-1, beta-lactamase OXA-10, ESBL, carbapenemase CphA, metallo-beta-lactamase VIM-2, MFO, blaVIM-2, VIM-1 metallo-beta-lactamase, metallo-beta-lactamase VIM-1, IMP-12, IMP-like metallo-beta-lactamase, MBL, IND-5, OXA114, VIM-11, MbetaL, Ambler class A beta-lactamase, VIM-12, SHV beta-lactamase, FEZ-1 metallo-beta-lactamase, B3 MBL, Bla-A, Bla-B, BCL-1, metallo-beta -lactamase, TEM-type beta-lactamase, GES-5, class C beta-lactamase, TEM-116, TEM extended-spectrum beta-lactamase, KLUA-9, CTX-M-14, BlaA, AmpC M19, VIM-3, VIM-type MBL, VIM-type metallo-beta-lactamase, VIM-2, PSE-1, OXA-17, VIM-1, AmpC M29, VIM-2 metallo-beta-lactamase, IMP-type beta-lactamase, AmpC M37, OXA-63, extended-spectrum-beta-lactamase, IMP-9-type metallo-beta-lactamase, VIM-7, class B metallo-beta-lactamase, IMP-type metallo-beta-lactamase, PER-1, VIM-metallo beta-lactamase, beta-lactamase PSE-1, Zn-beta-lactamase, Verona integron-encoded MBL, carbapenem-hydrolysing MBL, TEM-21, CARB-3, TEM-8, SHV-4, SHV-type extended spectrum beta-lactamase, TEM, SHV, OXA group I, OXA group II, OXA-18, SHV-1 beta-lactamase, SHV-1 penicillinase, extended spectrum beta-lactamase, SHV-type beta-lactamase, OXA-40, class D oxacillinase, OXA-type metallo-beta-lactamase, VIM, class B carbapenemase, VIM-13, IMP-15, OXA-2, IMP-10, metallo-beta-lactamase VIM-6, SIM-1, IMP-13, IMP-16, IMP-18, SPM-1, SHV-55, CTX-M-64, CTX-M-64 beta-lactamase, oxa-1 beta-lactamase, metallo-beta-lactamase L1, mbetal L1, class C P99 beta-lactamase, class A TEM-2 beta-lactamase, Est-Y29, MIR-4 beta-lactamase, VIM-6, VIM-6 enzyme, ACT-3, AmpC-type beta-lactamase, CMY-37, BcII, B1 metallo-beta-lactamase, apo-BcII, ImiS, CTX-M beta-lactamase, CTX-M-1, apo Bacillus cereus 569/H/9 enzyme, Verona integron-encoded MBL-2, PenB2, PenB3, PenB4, OXA-10 enzyme, class D OXA-1 beta-lactamase, class A TEM-2 enzyme, PenB1 beta-lactamase, AmpC-A, AmpC-B2, KHM-1, CAR-1 enzyme, TEM-149, L2 beta-lactamase, L1 beta-lactamase, blaSHV-1, KPC beta-lactamase, blaKPC-2, OXA-48 carbapenemase, Toho-1, exo-small beta-lactamase, OXA-10 beta-lactamase, TRU-1, KPC-2 beta-lactamase, blaLUT-1, LUT-1 beta-lactamase, blaoxa-1, SHV-5, Bla2, PenP, TMB-1, class D beta lactamase, PenA, ST1585, TEM-107, CIA-1, Sfh-I, VIM-4, OXA-229, New Delhi metallo-beta-lactamase-1, NDM-1, CcrA, New Delhi MbetaL-1, BlaMab, ALI-1, New Delhi metallo-beta-lactamase, NDM, New Delhi MBL, NDM-2, NDM-3, NDM-4, NDM-5, NDM-6, NDM-7, NDM-8, NDM-9, NDM-10, NDM-12, FOX-4, cephamycinase, class C cephalosporinase, OXA-24, OXA-24 beta-lactamase, POM-1, KPC-2, subclass B3 metallo-beta-lactamase, SMB-1, Mox-1, Mox-1 beta-lactamase, PER-2, GES-1, GES-type beta-lactamase, GES-2, IMP-2, subclass B1 metallo-?-lactamase, IMP-2 MBL, EstSRT1, metagenome-derived family VIII carboxylesterase, MacQ, blaCTX-M-15, blaCTX-M-55, blaCTX-M-27, blaCMY-2, metallo-beta-lactamase type 2, blaNDM-1, CMY-2-type beta-lactamase, blaIMP-4, blaTEM-1, TEM1, blaToho-11, MSMEG_4455, blaCMY-65, blaCMY-66, blaCMY-67, blaCMY-68, blaNDM-7, blaCMY-70, blaCMY-71, blaCMY-126, blaCMY-74, blaCMY-83, blaCMY-93, blaACT-12, blaACT-14, blaACT-15, blaACT-17, blaACT-18, blaACT-19, blaACT-22, SHV-14 beta-lactamase, blaSHV-14, blaCTX-M-14
KEGG pathways: Biosynthesis of secondary metabolites; Penicillin and cephalosporin biosynthesis

Protein:
- Streptomyces albus, Bacillus cereus, Bacillus cereus 569/H/9, Proteus penneri, Clostridium butyricum, Clostridium butyricum CB269, Morganella morganii, Morganella morganii GN5407, Pseudomonas aeruginosa, Pseudomonas aeruginosa Dalgleish, Pseudomonas aeruginosa GN10362, Citrobacter freundii, Citrobacter freundii GN7391, Streptomyces cacaoi, Bacillus sp. (in: Bacteria), Citrobacter koseri, Citrobacter koseri VAN, Bacillus sp. (in: Bacteria) No. 170, Pseudomonas aeruginosa PU21 R151, Streptomyces sp., Streptomyces sp. E750-3, Pseudomonas aeruginosa PU21 RPL11, Morganella morganii 1510, Bacillus licheniformis, Bacillus licheniformis 749/C, Streptomyces sp. R39, Enterobacter cloacae, Enterobacter cloacae P99, Enterobacter sp., Escherichia coli, Staphylococcus aureus, Bacillus licheniformis 6346/C, Bacillus cereus 5/B, Bacillus subtilis, Klebsiella aerogenes, Klebsiella aerogenes 1082E, Bacteroides fragilis, Pseudomonas aeruginosa Cl5673, Escherichia coli JM83, Staphylococcus aureus PC1, Elizabethkingia meningoseptica, Stenotrophomonas maltophilia, Bacillus licheniformis BS3, Serratia fonticola, Serratia fonticola CUV, Psychrobacter immobilis, Psychrobacter immobilis A5, Aeromonas sobria, Aeromonas sobria AER14M, Aeromonas sobria 163a, Escherichia coli JM101, Escherichia coli PEY, Escherichia coli JM105, Bacteroides uniformis, Bacteroides uniformis B371, Clostridium butyricum NBL3, Fusobacterium nucleatum, Fusobacterium nucleatum F21, Moraxella catarrhalis, Moraxella nonliquefaciens, Enterobacter cloacae GC1, [Haemophilus] ducreyi, Microbacterium sp., Ralstonia solanacearum, Klebsiella oxytoca, Klebsiella pneumoniae, Aeromonas hydrophila, Acinetobacter baumannii, Providencia stuartii, Janthinobacterium lividum, Burkholderia pseudomallei, Mycobacterium tuberculosis, Serratia marcescens, Yersinia aldovae, Yersinia bercovieri, Yersinia frederiksenii, Yersinia ruckeri, Enterobacter cloacae 293HT6, Klebsiella aerogenes 255B4, Yersinia enterocolitica IP97, Klebsiella sp., Salmonella enterica, Serratia fonticola UTAD54, Pseudomonas aeruginosa M5109, Morganella morganii No. 14337, Klebsiella pneumoniae 2873, Fluoribacter gormanii, Escherichia coli TUM1121, Kluyvera ascorbata, Kluyvera ascorbata 68, Proteus mirabilis, Neisseria gonorrhoeae, Escherichia coli RB791, Citrobacter freundii 4306, Acinetobacter sp., plasmid RGN238, plasmid pGEM-T-easy, Bacillus anthracis, Burkholderia thailandensis [Dideberg 1987, Sutton 1987, Grace 1986, Conolly 1983, Magot 1981, Toda 1981, Murata 1981, Tajima 1980, Ogawara 1981, Akiba 1980, Philippon 1980, Klemes 1979, Sunaga 1979, Matthew 1978, Ogawara 1978, Matthew 1977, Fujii-Kuriyama 1977, Yamamoto 1976, Johnson 1975, Ross 1975, Richmond 1975a, Richmond 1975b, Thatcher 1975a, Thatcher 1975b, Richmond 1975c]
- further papers [Ogawara 1975, Furth 1975, Davies 1974, Ross 1973, Ogawara 1972, Citri 1971, Pollock 1960, Hammond 1999, Ben-Mahrez 1999, Vakulenko 1999, Guo 1999, Rossolini 1998, Crowder 1998, Wang 1998, Ledent 1997, Peduzzi 1997, Toney 1997, Feller 1997, Yang 1996, Walsh 1996, Viadiu 1995, Brun 1994, Bhopale 1993, Ledent 1993, Hedberg 1992a]
- further papers [Thornewell 1992, Hedberg 1992b, Eliasson 1992, Zygmunt 1992, Wang 1990, Ellerby 1990, Kumar 2004, Bounaga 2001, Lawung 2001, Taylor 1997, Taylor 1990, Wu 2004, Lee 2004, Sharma 2005, Higgins 2004, Caporale 2004, Docquier 2004, Brinas 2005, Keith 2005, Wang 2006, Simm 2005, Badarau 2005, Jin 2004, Luzzaro 2004, Kong 2005]
- further papers [Schiefer 2005, Bonnefoy 2004, Sanschagrin 2005, Ho 2005, de la Prieta 2006, Black 2005, Perumal 2006, Liebana 2004, Fonseca 2007, Marchiaro 2007, Banic 2006, Hugonnet 2007, Kontou 2007, Helfand 2007, Lienard 2007, Zhao 2008, Kanj 2008, Michaux 2008, Ishii 2007, Rodriguez 2007, Wyrembak 2007, Bhattacharjee 2008, Yamaguchi 2007, Zhao 2007, de Castillo 2006]
- further papers [Lejeune 2008, Adediran 2008, Hu 2009a, Ahmed 2008, Drawz 2010, Baurin 2009, Schneider 2009, Ganta 2009, Schlesinger 2011, Mohamed 2011, Yi 2012, Mathieu 2010, Hwang 2014]
- 12 multidrug-resistant Pseudomonas aeruginosa, MDRPA, isolates isolated in the National Bone Marrow Transplant Centre of Tunisia, genes blaSHV-1 and blaOXA-18; Pseudomonas aeruginosa [Kalai Blagui 2008b]
- 19 strains isolated from seven immunocompromised patients, and 3 strains isolated from environmental swabs, genes blaOXA18 and blaSHV; Pseudomonas aeruginosa [Kalai Blagui 2008a]
- 30 different samples solated from humans in Greece; Pseudomonas aeruginosa [Falagas 2008]
- A209; Morganella morganii [Tsakris 2007]
- BS3; Bacillus subtilis [Sauvage 2009]

References:
[Dideberg 1987] Dideberg, O.; Charlier, P.; Wery, J.P.; Dehottay, P.; Dusart, J.; Erpicum, T.; Frere, J.M.; Ghuysen, J.M. The crystal structure of the beta-lactamase of Streptomyces albus G at 0.3 nm resolution (1987), Biochem. J., 245, 911-913.
[Sutton 1987] Sutton, B.J.; Artymiuk, P.J.; Cordero-Barboa, A.E.; Little, C.; Phillips, D.C.; Waley, S.G. An X-ray-crystallographic study of beta-lactamase II from Bacillus cereus at 0.35 nm resolution (1987), Biochem. J., 248, 181-188.
[Grace 1986] Grace, M.E.; Gregory, F.M.; Hung, P.P.; Fu, K.P. Purification and properties of a beta-lactamase from Proteus penneri (1986), J. Antibiot., 7, 938-942.
[Conolly 1983] Conolly, A.K.; Waley, S.G. Characterization of the membrane beta-lactamase in Bacillus cereus 569/H/9 (1983), Biochemistry, 22, 4647-4651.
[Magot 1981] Magot, M. Some properties of the Clostridium butyricum group beta-lactamase (1981), J. Gen. Microbiol., 127, 113-119.
[Toda 1981] Toda, M.; Inoue, M.; Mitsuhashi, S. Properties of cephalosporinase from Proteus morganii (1981), J. Antibiot., 11, 1469-1475.
[Murata 1981] Murata, T.; Minami, S.; Yasuda, K.; Iyobe, S.; Inoue, M.; Mitsuhashi, S. Purification and properties of cephalosporinase from Pseudomonas aeruginosa (1981), J. Antibiot., 9, 1164-1170.
[Tajima 1980] Tajima, M.; Takenouchi, Y.; Sugawara, S.; Inoue, M.; Mitsuhashi, S. Purification and properties of chromosomally mediated beta-lactamase from Citrobacter freundii GN7391 (1980), J. Gen. Microbiol., 121, 449-456.
[Ogawara 1981] Ogawara, H.; Mantoku, A.; Shimada, S. beta-Lactamase from Streptomyces cacaoi. Purification and properties (1981), J. Biol. Chem., 256, 2649-2655.
[Akiba 1980] Akiba, T.; Horikoshi, K. A further separation and some properties of beta-lactamase I (1980), Agric. Biol. Chem., 44, 2741-2742.
[Philippon 1980] Philippon, A.; Paul, G.; Barthelemy, M.; Labia, R.; Nevot, P. Properties of the beta-lactamase (penicillase) produced by Levinea malonatica (1980), FEMS Microbiol. Lett., 8, 191-194.
[Klemes 1979] Klemes, Y.; Citri, N. Preparation and properties of an immobilized derivative of penicillinase (1979), Biotechnol. Bioeng., 21, 897-905.
[Sunaga 1979] Sunaga, T.; Akiba, T.; Horikoshi, K. Separation and properties of penicillinase of an alkalophilic Bacillus (1979), Agric. Biol. Chem., 43, 477-480.
[Matthew 1978] Matthew, M. Properies of the beta-lactamase specified by the Pseudomonas plasmid R151 (1978), FEMS Microbiol. Lett., 4, 241-244.
[Ogawara 1978] Ogawara, H.; Minagawa, T.; Nishizaki, H. Property of the beta-lactamase from Streptomyces E750-3 (1978), J. Antibiot., 9, 923-925.
[Matthew 1977] Matthew, M.; Sykes, R.B. Properties of the beta-lactamase specified by the Pseudomonas plasmid RPL11 (1977), J. Bacteriol., 132, 341-345.
[Fujii-Kuriyama 1977] Fujii-Kuriyama, Y.; Yamamoto, M.; Sugawara, S. Purification and properties of beta-lactamase from Proteus morganii (1977), J. Bacteriol., 131, 726-734.
[Yamamoto 1976] Yamamoto, S.; Lampen, J.O. Purification of plasma membrane penicillinase from Bacillus licheniformis 749/C and comparison with exoenzyme (1976), J. Biol. Chem., 251, 4095-4101.
[Johnson 1975] Johnson, K.; Duez, C.; Frere, J.M.; Ghuysen, J.M. beta-Lactamases (Actinomycetes species) (1975), Methods Enzymol., 43, 687-698.
[Ross 1975] Ross, G.W. beta-Lactamase (Enterobacter species) (1975), Methods Enzymol., 43, 678-687.
[Richmond 1975a] Richmond, M.H. beta-Lactamase (Escherichia coli) R+TEM (1975), Methods Enzymol., 43, 672-677.
[Richmond 1975b] Richmond, M.H. beta-Lactamase (Staphylococcus aureus) (1975), Methods Enzymol., 43, 664-672.
[Thatcher 1975a] Thatcher, D.R. beta-Lactamase (Bacillus licheniformis) (1975), Methods Enzymol., 43, 652-664.
[Thatcher 1975b] Thatcher, D.R. beta-Lactamase (Bacillus cereus) (1975), Methods Enzymol., 43, 640-652.
[Richmond 1975c] Richmond, M.H. Immunological techniques for studying beta-lactamases (1975), Methods Enzymol., 43, 86-100.
[Ogawara 1975] Ogawara, H.; Umezawa, H. Bacillus cereus beta-lactamase. Reaction with N-bromosuccinimide and the properties of the product (1975), Biochim. Biophys. Acta, 391, 435-447.
[Furth 1975] Furth, A.J. Purification and properties of a constitutive beta-lactamase from Pseudomonas aeruginosa strain Dalgleish (1975), Biochim. Biophys. Acta, 377, 431-443.
[Davies 1974] Davies, R.B.; Abrahym, E.P. Separation, purification and properties of beta-lactamase I and beta-lactamase II from Bacillus cereus 569/H/9 (1974), Biochem. J., 143, 115-127.
[Ross 1973] Ross, G.W.; Boulton, M.G. Purification of beta-lactamases on QAE-sephadex (1973), Biochim. Biophys. Acta, 309, 430-439.
[Ogawara 1972] Ogawara, H.; Maeda, K.; Umezawa, H. A beta-lactamase of Escherichia coli (1972), Biochim. Biophys. Acta, 289, 203-211.
[Citri 1971] Citri, N. Penicillinase and other beta-lactamases (1971), The Enzymes, 3rd Ed. (Boyer, P. D. , ed. ), 4, 23-46.
[Pollock 1960] Pollock, M.R. Penicillinase (1960), The Enzymes, 2nd Ed (Boyer, P. D. , Lardy, H. , Myrbäck, K. , eds. ), 4, 269-278.
[Hammond 1999] Hammond, G.G.; Huber, J.L.; Greenlee, M.L.; Laub, J.B.; Young, K.; Silver, L.L.; Balkovec, J.M.; Pryor, K.A.D.; Wu, J-K.; Leiting, B.; Pompliano, D.L.; Toney,J.H. Inhibition of IMP-1 metallo-beta-lactamase and sensitisation of IMP-1-producing bacteria by thioester derivates (1999), FEMS Microbiol. Lett., 179, 2193-2199.
[Ben-Mahrez 1999] Ben-Mahrez, K.; Limam, F.; Bellaaj, A.; Rejiba, S.; Ben-Hamouda, T.; Alfeddy, N.; Belhadj, C.; Belhadj, O. Purification and biochemical properties of beta-lactamase from Escherichia coli (1999), J. Toxicol. Toxin Rev., 18, 221-228.
[Vakulenko 1999] Vakulenko, S.B.; Taibi-Tronche, P.; Toth, M.; Massova, I.; Lerner, S.A.; Mobashery, S. Effects on substrate profile by mutational substitutions at position 164 and 179 of the class A TEMpUC19beta-lactamase from Escherichia coli (1999), J. Biol. Chem., 274, 23052-23060.
[Guo 1999] Guo, F.; Huynh, J.; Dmitrienko, G.I.; Viswanatha, T.; Clarke, A.J. The role of the non-conserved residue at position 104 of class A beta-lactamases in susceptibility to mechanism-based inhibitors (1999), Biochim. Biophys. Acta, 1431, 132-147.
[Rossolini 1998] Rossolini, G.M.; Franceschini, N.; Riccio, M.L.; Mercuri, P.S.; Perilli, M.; Galleni, M.; Frere, J.M.; Amicosante,G. Characterisation and sequence of the Chryseobacterium (flavobacterium) meningosepticum carbapenemase: a new molecular class B beta-lactamase showing a broad substrate profile (1998), Biochem. J., 332, 145-152.
[Crowder 1998] Crowder, M.W.; Walsh, T.R.; Banovic, L.; Pettit, M.; Spencer, J. Overexpression, purification, and characterization of the cloned metallo-beta-lactamase L1 from Stenotrophomonas maltophilia (1998), Antimicrob. Agents Chemother., 42, 921-926.
[Wang 1998] Wang, Z.; Benkovic, S. Purification, characterization, and kinetic studies of a soluble Bacteroides fragilis metallo-beta-lactamase that provides multiple antibiotic resistance (1998), J. Biol. Chem., 273, 22402-22408.
[Ledent 1997] Ledent, P.; Duez, C.; Vanhove, M.; Lejeune, A.; Fonze, E.; Charlier, P.; Rhazi-Filali, F.; Thamm, I.; Guillaume, G.; Samyn, B.; Devreese, B.; Van Beeumen, J.; Lamotte-Brasseur, J.; Frere, J.M. Unexpected influence of a C-terminal His-tag on the processing of an enzyme and on the kinetic and folding parameters (1997), FEBS Lett., 413, 194-196.
[Peduzzi 1997] Peduzzi, J.; Farzaneh, S.; Reynaud, A.; Barthelemy, M.; Labia, R. Characterization and amino acid sequence analysis of a new oxyimino cephalosporin-hydrolysing class A beta-lactamase from Serratia fonticolc CUV (1997), Biochim. Biophys. Acta, 1341, 58-70.
[Toney 1997] Toney, J.H.; Wu, J.K.; Overbye, K.M.; Thompson, C.M.; Pompliano, D.L. High-yield expression, purification, and characterization of active, soluble Bacteroides fragilis metallo-beta-lactamase, CcrA (1997), Protein Expr. Purif., 9, 355-362.
[Feller 1997] Feller, G.; Zekhnini, Z.; Lamotte-Brasseur, J.; Gerday, C. Enzymes from cold-adapted microorganisms: the class C beta-lactamase from antarctic psychrophile Psychrobacter immobilis A5 (1997), Eur. J. Biochem., 244, 186-191.
[Yang 1996] Yang, A.; Bush, K. Biochemical characterization of the carbapenem-hydrolyzing beta-lactamse AsbM1 from Aeromonas sobria AER 14M; a member of a novel subgroup of metallo-beta-lactamases (1996), FEMS Microbiol. Lett., 137, 193-200.
[Walsh 1996] Walsh, T.R.; Gamblin, S.; Emery, D.; McGowan, A.P.; Bennett, P.M. Enzyme kinetics and biochemical analysis of ImiS, the metallo-beta-lactamase from Aeromonas sobria 163a (1996), J. Antimicrob. Chemother., 37, 423-431.
[Viadiu 1995] Viadiu, H.; Osuna, J.; Fink, A.L.; Soberon, X. A new TEM beta-lactamase double mutant with broadened specificity reveals substrate-dependent functional interactions (1995), J. Biol. Chem., 270, 781-787.
[Brun 1994] Brun, T.; Peduzzi, J.; Canica, M.M.; Gerard, P.; Nevot, P.; Barthelemy, M.; Labia, R. Characterization and amino acid sequence of IRT-4, a novel TEM-type enzyme with a decreased susceptibility to beta-lactamase inhibitors (1994), FEMS Microbiol. Lett., 120, 111-118.
[Bhopale 1993] Bhopale, G.M.; Naik, S.R. Penicillinase as a potenitial enzyme marker for enzyme linked immunosorbent assay and its application in immunodiagnostics (1993), Hindustan Antibiot. Bull., 35, 157-172.
[Ledent 1993] Ledent, P.; Raquet, X.; Joris, B.; Van Beeumen, J.; Frere, J.M. A comparative study of beta-lactamases (1993), Biochem. J., 292, 439-443.
[Hedberg 1992a] Hedberg, M.; Lindqvist, L.; Tuner, K.; Nord, C.E. Effect of beta-lactamase inhibitors on beta-lactamase from anaerobic bacteria (1992), Eur. J. Clin. Microbiol. Infect. Dis., 11, 1100-1104.
[Thornewell 1992] Thornewell, J.; Waley, G. Site-directed mutagenesis and substrate-induced inactivation of beta-lactamase I (1992), Biochem. J., 288, 1045-1051.
[Hedberg 1992b] Hedberg, M.; Lindqvist, L.; Tuner, K.; Nord, C.E. Effect of clavulanic acid, sulbactam and tazobactam on three different beta-lactamases from Bacteroides uniformes, Clostridium butyricum and Fusobacterium nucleatum (1992), J. Antimicrob. Chemother., 30, 17-25.
[Eliasson 1992] Eliasson, I.; Kamme, C.; Vang, M.; Waley, S.G. Characterization of cell-bound papain-soluble beta-lactamases in BRO-1 and BRO-2 producing strains of Moraxella (Branhamella) catarrhalis and Moraxella nonliquefaciens (1992), Eur. J. Clin. Microbiol. Infect. Dis., 11, 313-321.
[Zygmunt 1992] Zygmunt, D.J.; Stratton, C.W.; Kernodle, D.S. Characterization of four beta-lactamases produced by Straphylococcus aureus (1992), Antimicrob. Agents Chemother., 36, 440-445.
[Wang 1990] Wang, H.Y.; Zhang, M.; Imanaka, T. Screening and separation of beta-lactam antibiotics using protein-engineered enzymes (1990), Ann. N. Y. Acad. Sci., 613, 376-384.
[Ellerby 1990] Ellerby, L.M.; Escobar, W.A.; Fink, A.L.; Mitchinson, C.; Wells, J.A. The role of lysine-234 in beta-lactamase catalysis probed by site directed mutagenesis (1990), Biochemistry, 29, 5797-5806.
[Kumar 2004] Kumar, S.; Adediran, S.A.; Nukaga, M.; Pratt, R.F. Kinetics of turnover of cefotaxime by the Enterobacter cloacae P99 and GCl beta-lactamases: two free enzyme forms of the P99 beta-lactamase detected by a combination of pre- and post-steady state kinetics (2004), Biochemistry, 43, 2664-2672.
[Bounaga 2001] Bounaga, S.; Galleni, M.; Laws, A.P.; Page, M.I. Cysteinyl peptide inhibitors of Bacillus cereus zinc beta-lactamase (2001), Bioorg. Med. Chem., 9, 503-510.
[Lawung 2001] Lawung, R.; Prachayasittikul, V.; Bulow, L. Purification and characterization of a beta-lactamase from Haemophilus ducreyi in Escherichia coli (2001), Protein Expr. Purif., 23, 151-158.
[Taylor 1997] Taylor, S.C. Development of an immobilised lactamase resolution process for the (+)-gamma-lactam and the ring-opened (-)-amino acid (1997), Chirality Ind., 2, 187-188.
[Taylor 1990] Taylor, S.J.C.; Sutherland, A.G.; Lee, C.; Wisdom, R.; Thomas, S.; Roberts, S.M.; Evans, C. Chemoenzymatic synthesis of (-)carbovir utilizing a whole cell catalyzed resolution of a 2-azabicyclo[2.2.1]hept-5-en-3-one (1990), J. Chem. Soc. Chem. Commun., 1990, 1120-1121.
[Wu 2004] Wu, S.W.; Liang, Y.H.; Su, X.D. Expression, purification and crystallization of an extended-spectrum beta-lactamase from Klebsiella oxytoca (2004), Acta Crystallogr. Sect. D, 60, 326-328.
[Lee 2004] Lee, S.J.; Kim, J.Y.; Jung, H.I.; Suh, P.G.; Lee, H.S.; Lee, S.H.; Cha, S.S. Crystallization and preliminary X-ray crystallographic analyses of CMY-1 and CMY-10, plasmidic class C beta-lactamases with extended substrate spectrum (2004), Acta Crystallogr. Sect. D, 60, 382-384.
[Sharma 2005] Sharma, N.; Toney, J.H.; Fitzgerald, P.M. Expression, purification, crystallization and preliminary X-ray analysis of Aeromonas hydrophilia metallo-beta-lactamase (2005), Acta Crystallogr. Sect. F, 61, 180-182.
[Higgins 2004] Higgins, P.G.; Wisplinghoff, H.; Stefanik, D.; Seifert, H. In vitro activities of the beta-lactamase inhibitors clavulanic acid, sulbactam, and tazobactam alone or in combination with beta-lactams against epidemiologically characterized multidrug-resistant Acinetobacter baumannii strains (2004), Antimicrob. Agents Chemother., 48, 1586-1592.
[Caporale 2004] Caporale, B.; Franceschini, N.; Perilli, M.; Segatore, B.; Rossolini, G.M.; Amicosante, G. Biochemical characterization of laboratory mutants of extended-spectrum beta-lactamase TEM-60 (2004), Antimicrob. Agents Chemother., 48, 3579-3582.
[Docquier 2004] Docquier, J.D.; Lopizzo, T.; Liberatori, S.; Prenna, M.; Thaller, M.C.; Frere, J.M.; Rossolini, G.M. Biochemical characterization of the THIN-B metallo-beta-lactamase of Janthinobacterium lividum (2004), Antimicrob. Agents Chemother., 48, 4778-4783.
[Brinas 2005] Brinas, L.; Moreno, M.A.; Teshager, T.; Saenz, Y.; Porrero, M.C.; Dominguez, L.; Torres, C. Monitoring and characterization of extended-spectrum beta-lactamases in Escherichia coli strains from healthy and sick animals in Spain in 2003 (2005), Antimicrob. Agents Chemother., 49, 1262-1264.
[Keith 2005] Keith, K.E.; Oyston, P.C.; Crossett, B.; Fairweather, N.F.; Titball, R.W.; Walsh, T.R.; Brown, K.A. Functional characterization of OXA-57, a class D beta-lactamase from Burkholderia pseudomallei (2005), Antimicrob. Agents Chemother., 49, 1639-1641.
[Wang 2006] Wang, F.; Cassidy, C.; Sacchettini, J.C. Crystal structure and activity studies of the Mycobacterium tuberculosis beta-lactamase reveal its critical role in resistance to beta-lactam antibiotics (2006), Antimicrob. Agents Chemother., 50, 2762-2771.
[Simm 2005] Simm, A.M.; Loveridge, E.J.; Crosby, J.; Avison, M.B.; Walsh, T.R.; Bennett, P.M. Bulgecin A: a novel inhibitor of binuclear metallo-beta-lactamases (2005), Biochem. J., 387, 585-590.
[Badarau 2005] Badarau, A.; Llinas, A.; Laws, A.P.; Damblon, C.; Page, M.I. Inhibitors of metallo-beta-lactamase generated from beta-lactam antibiotics (2005), Biochemistry, 44, 8578-8589.
[Jin 2004] Jin, W.; Arakawa, Y.; Yasuzawa, H.; Taki, T.; Hashiguchi, R.; Mitsutani, K.; Shoga, A.; Yamaguchi, Y.; Kurosaki, H.; Shibata, N.; Ohta, M.; Goto, M. Comparative study of the inhibition of metallo-beta-lactamases (IMP-1 and VIM-2) by thiol compounds that contain a hydrophobic group (2004), Biol. Pharm. Bull., 27, 851-856.
[Luzzaro 2004] Luzzaro, F.; Endimiani, A.; Docquier, J.D.; Mugnaioli, C.; Bonsignori, M.; Amicosante, G.; Rossolini, G.M.; Toniolo, A. Prevalence and characterization of metallo-beta-lactamases in clinical isolates of Pseudomonas aeruginosa (2004), Diagn. Microbiol. Infect. Dis., 48, 131-135.
[Kong 2005] Kong, K.F.; Jayawardena, S.R.; Del Puerto, A.; Wiehlmann, L.; Laabs, U.; Tuemmler, B.; Mathee, K. Characterization of poxB, a chromosomal-encoded Pseudomonas aeruginosa oxacillinase (2005), Gene, 358, 82-92.
[Schiefer 2005] Schiefer, A.M.; Wiegand, I.; Sherwood, K.J.; Wiedemann, B.; Stock, I. Biochemical and genetic characterization of the beta-lactamases of Y. aldovae, Y. bercovieri, Y. frederiksenii and "Y. ruckeri" strains (2005), Int. J. Antimicrob. Agents, 25, 496-500.
[Bonnefoy 2004] Bonnefoy, A.; Dupuis-Hamelin, C.; Steier, V.; Delachaume, C.; Seys, C.; Stachyra, T.; Fairley, M.; Guitton, M.; Lampilas, M. In vitro activity of AVE1330A, an innovative broad-spectrum non-beta-lactam beta-lactamase inhibitor (2004), J. Antimicrob. Chemother., 54, 410-417.
[Sanschagrin 2005] Sanschagrin, F.; Levesque, R.C. A specific peptide inhibitor of the class B metallo-beta-lactamase L-1 from Stenotrophomonas maltophilia identified using phage display (2005), J. Antimicrob. Chemother., 55, 252-255.
[Ho 2005] Ho, P.L.; Shek, R.H.; Chow, K.H.; Duan, R.S.; Mak, G.C.; Lai, E.L.; Yam, W.C.; Tsang, K.W.; Lai, W.M. Detection and characterization of extended-spectrum beta-lactamases among bloodstream isolates of Enterobacter spp. in Hong Kong, 2000-2002 (2005), J. Antimicrob. Chemother., 55, 326-332.
[de la Prieta 2006] de la Prieta, M.C.; Francia, M.V.; Seoane, A.; Lobo, J.M. Characterization of defective beta-lactamase genes in Yersinia enterocolitica (2006), J. Antimicrob. Chemother., 58, 661-664.
[Black 2005] Black, J.A.; Thomson, K.S.; Buynak, J.D.; Pitout, J.D. Evaluation of beta-lactamase inhibitors in disk tests for detection of plasmid-mediated AmpC beta-lactamases in well-characterized clinical strains of Klebsiella spp (2005), J. Clin. Microbiol., 43, 4168-4171.
[Perumal 2006] Perumal, S.K.; Pratt, R.F. Synthesis and evaluation of ketophosph(on)ates as beta-lactamase inhibitors (2006), J. Org. Chem., 71, 4778-4785.
[Liebana 2004] Liebana, E.; Gibbs, M.; Clouting, C.; Barker, L.; Clifton-Hadley, F.A.; Pleydell, E.; Abdalhamid, B.; Hanson, N.D.; Martin, L.; Poppe, C.; Davies, R.H. Characterization of beta-lactamases responsible for resistance to extended-spectrum cephalosporins in Escherichia coli and Salmonella enterica strains from food-producing animals in the United Kingdom (2004), Microb. Drug Resist., 10, 1-9.
[Fonseca 2007] Fonseca, F.; Sarmento, A.C.; Henriques, I.; Samyn, B.; van Beeumen, J.; Domingues,P.; Domingues, M.R.; Saavedra, M.J.; and Correia, A. Biochemical characterization of SFC-1, a class A carbapenem-hydrolyzing beta-lactamase (2007), Antimicrob. Agents Chemother., 51, 4512-4514.
[Marchiaro 2007] Marchiaro, P.; Tomatis, P.E.; Mussi, M.A.; Pasteran, F.; Viale, A.M; Limansky, A.S.; Vila, A.J. Biochemical characterization of metallo-beta-lactamase VIM-11 from a Pseudomonas aeruginosa clinical strain (2007), Antimicrob. Agents Chemother., 52, 2250-2252.
[Banic 2006] Banic, S. Detection of bacterial strains producing sulbactam- or tazobactam-sensitive beta-lactamases by the use of disks containing the inhibitors alone instead of combining them with antibiotics (2006), APMIS, 114, 3-9.
[Hugonnet 2007] Hugonnet, J.E.; Blanchard, J.S. Irreversible inhibition of the Mycobacterium tuberculosis beta-lactamase by clavulanate (2007), Biochemistry, 46, 11998-12004.
[Kontou 2007] Kontou, M.; Pournaras, S.; Kristo, I.; Ikonomidis, A.; Maniatis, A.N.; Stathopoulos, C. Molecular cloning and biochemical characterization of VIM-12, a novel hybrid VIM-1/VIM-2 metallo-beta-lactamase from a Klebsiella pneumoniae clinical isolate, reveal atypical substrate specificity (2007), Biochemistry, 46, 13170-13178.
[Helfand 2007] Helfand, M.S.; Taracila, M.A.; Totir, M.A.; Bonomo, R.A.; Buynak, J.D.; van den Akker, F.; Carey, P.R. Raman crystallographic studies of the intermediates formed by Ser130Gly SHV, a beta-lactamase that confers resistance to clinical inhibitors (2007), Biochemistry, 46, 8689-8699.
[Lienard 2007] Lienard, B.M.; Horsfall, L.E.; Galleni, M.; Frere, J.M.; Schofield, C.J. Inhibitors of the FEZ-1 metallo-beta-lactamase (2007), Bioorg. Med. Chem. Lett., 17, 964-968.
[Zhao 2008] Zhao, W.H.; Hu, Z.Q.; Chen, G.; Ito, R.; Shimamura, T. Hyperproduction of inhibitor-susceptible TEM beta-lactamase is responsible for resistance of Serratia marcescens to beta-lactam-beta-lactamase inhibitor combinations (2008), Chemotherapy, 54, 31-37.
[Kanj 2008] Kanj, S.S.; Corkill, J.E.; Kanafani, Z.A.; Araj, G.F.; Hart, C.A.; Jaafar, R.; Matar, G.M. Molecular characterisation of extended-spectrum beta-lactamase-producing Escherichia coli and Klebsiella spp. isolates at a tertiary-care centre in Lebanon (2008), Clin. Microbiol. Infect., 14, 501-504.
[Michaux 2008] Michaux, C.; Massant, J.; Kerff, F.; Frere, J.M.; Docquier, J.D.; Vandenberghe, I.; Samyn, B.; Pierrard, A.; Feller, G.; Charlier, P.; Van Beeumen, J.; Wouters, J. Crystal structure of a cold-adapted class C beta-lactamase (2008), FEBS J., 275, 1687-1697.
[Ishii 2007] Ishii, Y.; Galleni, M.; Ma, L.; Frere, J.-M.; Yamaguchi, K. Biochemical characterisation of the CTX-M-14 beta-lactamase (2007), Int. J. Antimicrob. Agents, 29, 159-164.
[Rodriguez 2007] Rodriguez, M.M.; Power, P.; Bauvois, C.; Di Conza, J.; Ayala, J.A.; Galleni, M.; Gutkind, G. Characterisation of KLUA-9, a beta-lactamase from extended-spectrum cephalosporin-susceptible Kluyvera ascorbata, and genetic organisation of blaKLUA-9 (2007), Int. J. Antimicrob. Agents, 29, 332-337.
[Wyrembak 2007] Wyrembak, P.N.; Babaoglu, K.; Pelto, R.B.; Shoichet, B.K.; Pratt, R.F. O-aryloxycarbonyl hydroxamates: New beta-lactamase inhibitors that cross-link the active Site (2007), J. Am. Chem. Soc., 129, 9548-9549.
[Tsakris 2007] Tsakris, A.; Ikonomidis, A.; Spanakis, N.; Poulou, A.; Pournaras, S. Characterization of In3Mor, a new integron carrying VIM-1 metallo-beta-lactamase and sat1 gene, from Morganella morganii (2007), J. Antimicrob. Chemother., 59, 739-741.
[Bhattacharjee 2008] Bhattacharjee, A.; Sen, M.R.; Prakash, P.; Anupurba, S. Role of beta-lactamase inhibitors in enterobacterial isolates producing extended-spectrum beta-lactamases (2008), J. Antimicrob. Chemother., 61, 309-314.
[Yamaguchi 2007] Yamaguchi, Y.; Jin, W.; Matsunaga, K.; Ikemizu, S.; Yamagata, Y.; Wachino, J.; Shibata, N.; Arakawa, Y.; Kurosaki, H. Crystallographic investigation of the inhibition mode of a VIM-2 metallo-beta-lactamase from Pseudomonas aeruginosa by a mercaptocarboxylate inhibitor (2007), J. Med. Chem., 50, 6647-6653.
[Zhao 2007] Zhao, W.H.; Hu, Z.Q.; Chen, G.; Matsushita, K.; Fukuchi, K.; Shimamura, T. Characterization of imipenem-resistant Serratia marcescens producing IMP-type and TEM-type beta-lactamases encoded on a single plasmid (2007), Microbiol. Res., 162, 46-52.
[de Castillo 2006] de Castillo, M.C.; Islas, M.I.; de Nader, O.M.; de Ruiz-Holgado, A.P. Purification and characterization of beta-lactamase from Neisseria gonorrhoeae from clinical samples (2006), Rev. Latinoam. Microbiol., 43, 70-75.
[Falagas 2008] Falagas, M.E.; Kanellopoulou, M.D.; Karageorgopoulos, D.E.; Dimopoulos, G.; Rafailidis, P.I.; Skarmoutsou, N.D.; Papafrangas, E.A. Antimicrobial susceptibility of multidrug-resistant Gram negative bacteria to fosfomycin (2008), Eur. J. Clin. Microbiol. Infect. Dis., 27, 439-443.
[Kalai Blagui 2008a] Kalai Blagui, S.; Achour, W.; Abdeladhim, A.; Ben Hassen, A. Identification of SHV-type extended spectrum beta-lactamase genes in Pseudomonas aeruginosa by PCR-restriction fragment length polymorphism and insertion site restriction-PCR. (2008), Pathol. Biol., 57, 420-424.
[Kalai Blagui 2008b] Kalai Blagui, S.; Achour, W.; Bejaoui, M.; Abdeladhim, A.; Ben Hassen, A. Detection of SHV-1 beta-lactamase in Pseudomonas aeruginosa strains by genetic methods (2008), Pathol. Biol., 57, e73-e75.
[Lejeune 2008] Lejeune, A.; Pain, R.H.; Charlier, P.; Frere, J.; Matagne, A. TEM-1 beta -lactamase folds in a nonhierarchical manner with transient non-native interactions involving the C-terminal region (2008), Biochemistry, 47, 1186-1193.
[Adediran 2008] Adediran, S.A.; Pratt, R.F. Inhibition of serine beta -lactamases by vanadate-catechol complexes (2008), Biochemistry, 47, 9467-9474.
[Hu 2009a] Hu, Z.; Spadafora, L.J.; Hajdin, C.E.; Bennett, B.; Crowder, M.W. Structure and mechanism of copper- and nickel-substituted analogues of metallo-beta -lactamase L1 (2009), Biochemistry, 48, 2981-2989.
[Ahmed 2008] Ahmed, A.M.; Shimamoto, T. Emergence of a cefepime- and cefpirome-resistant Citrobacter freundii clinical isolate harbouring a novel chromosomally encoded AmpC beta -lactamase, CMY-37 (2008), Int. J. Antimicrob. Agents, 32, 256-261.
[Drawz 2010] Drawz, S.M.; Bethel, C.R.; Doppalapudi, V.R.; Sheri, A.; Pagadala, S.R.; Hujer, A.M.; Skalweit, M.J.; Anderson, V.E.; Chen, S.G.; Buynak, J.D.; Bonomo, R.A. Penicillin sulfone inhibitors of class D beta-lactamases (2010), Antimicrob. Agents Chemother., 54, 1414-1424.
[Baurin 2009] Baurin, S.; Vercheval, L.; Bouillenne, F.; Falzone, C.; Brans, A.; Jacquamet, L.; Ferrer, J.L.; Sauvage, E.; Dehareng, D.; Frere, J.M.; Charlier, P.; Galleni, M.; Kerff, F. Critical role of tryptophan 154 for the activity and stability of class D beta-lactamases (2009), Biochemistry, 48, 11252-11263.
[Schneider 2009] Schneider, K.D.; Karpen, M.E.; Bonomo, R.A.; Leonard, D.A.; Powers, R.A. The 1.4 A crystal structure of the class D beta-lactamase OXA-1 complexed with doripenem (2009), Biochemistry, 48, 11840-11847.
[Ganta 2009] Ganta, S.R.; Perumal, S.; Pagadala, S.R.; Samuelsen, O.; Spencer, J.; Pratt, R.F.; Buynak, J.D. Approaches to the simultaneous inactivation of metallo- and serine-beta-lactamases (2009), Bioorg. Med. Chem. Lett., 19, 1618-1622.
[Sauvage 2009] Sauvage, E.; Zervosen, A.; Dive, G.; Herman, R.; Amoroso, A.; Joris, B.; Fonze, E.; Pratt, R.F.; Luxen, A.; Charlier, P.; Kerff, F. Structural basis of the inhibition of class A beta-lactamases and penicillin-binding proteins by 6-beta-iodopenicillanate (2009), J. Am. Chem. Soc., 131, 15262-15269.
[Schlesinger 2011] Schlesinger, S.R.; Kim, S.G.; Lee, J.S.; Kim, S.K. Purification development and characterization of the zinc-dependent metallo-beta-lactamase from Bacillus anthracis (2011), Biotechnol. Lett., 33, 1417-1422.
[Mohamed 2011] Mohamed, M.S.; Hussein, W.M.; McGeary, R.P.; Vella, P.; Schenk, G.; Abd El-Hameed, R.H. Synthesis and kinetic testing of new inhibitors for a metallo-beta-lactamase from Klebsiella pneumonia and Pseudomonas aeruginosa (2011), Eur. J. Med. Chem., 46, 6075-6082.
[Yi 2012] Yi, H.; Cho, K.H.; Cho, Y.S.; Kim, K.; Nierman, W.C.; Kim, H.S. Twelve Positions in a beta-lactamase that can expand its substrate spectrum with a single amino acid substitution (2012), PLoS ONE, 7, e37585.
[Mathieu 2010] Mathieu, V.; Fastrez, J.; Soumillion, P. Engineering allosteric regulation into the hinge region of a circularly permuted TEM-1 beta-lactamase (2010), Protein Eng. Des. Sel., 23, 699-709.
[Hwang 2014] Hwang, J.; Cho, K.H.; Song, H.; Yi, H.; Kim, H.S. Deletion mutations conferring substrate spectrum extension in the class A beta-lactamase (2014), Antimicrob. Agents Chemother., 58, 6265-6269.